Organism: Homo sapiens
Category: Metabolic

Description:
Calcium undecylenate is a drug that is not metabolized by the human body as determined by current research and biotransformer analysis. Calcium undecylenate passes through the liver and is then excreted from the body mainly through the kidney.

Proteins:
Solute carrier organic anion transporter family member 1B1 (SLCO1B1, Q9Y6L6)

Compounds and other labels in the diagram:
Calcium; Liver

References:
PMID 29126136

Pathway: Calcium undecylenate Drug Metabolism (PW132283)